Reaction: O2 + 2-Oxoglutarate + Oripavine <-> CO2 + Succinate + Formaldehyde + Morphinone (SABIO-RK)

Papaver somniferum: thebaine 6-O-demethylase (EC 1.14.11.31), T6ODM (D4N500). Source: Dioxygenases catalyze the O-demethylation steps of morphine biosynthesis in opium poppy (PMID 20228795).
  - O2 + Oripavine + 2-Oxoglutarate => Succinate + Formaldehyde + Morphinone + CO2; cofactor L-Ascorbate, Fe2+; rate law Michaelis-Menten; recombinant; 30 °C; concentration(2-Oxoglutarate) 0.0005 M, Vmax 2.35e-12 ± 9e-14 katal, kcat/Km(Oripavine) 1243 M^-1 s^-1, concentration(unknown compound) 0.01 mg/ml, Km(Oripavine) 1.54e-05 ± 2.7e-06 M, concentration(Fe2+) 0.0005 M, kcat 0.0191 ± 0.0007 s^-1, concentration(Oripavine) 1e-06 to 0.0005 M, concentration(L-Ascorbate) 0.01 M